An enzyme

Reaction:
* L-galactose + NAD+ = L-galactono-1,4-lactone + NADH + H+

Reactions in KEGG:
* L-Galactose + NAD+ <=> L-Galactono-1,4-lactone + NADH + H+ (R07675)

Substrates:
* L-galactose; NAD+

Products:
* L-galactono-1,4-lactone; NADH; H+

Pathways:
* Ascorbate and aldarate metabolism (map00053)
* Metabolic pathways (map01100)
* Biosynthesis of secondary metabolites (map01110)

The enzyme described above: L-galactose 1-dehydrogenase
EC 1.1.1.316
Class: Oxidoreductases > Acting on the CH-OH group of donors > With NAD+ or NADP+ as acceptor
Systematic name: L-galactose:NAD+ 1-oxidoreductase
Also called: L-GalDH; L-galactose dehydrogenase

Comment:
* The enzyme catalyses a step in the ascorbate biosynthesis in higher plants (Smirnoff-Wheeler pathway). The activity with NADP+ is less than 10% of the activity with NAD+.

Orthologs:
* L-galactose dehydrogenase (GalDH, K17744): Arabidopsis AT4G33670

History:
* EC 1.1.1.316 created 2011

References:
* Mieda T et al. Feedback inhibition of spinach L-galactose dehydrogenase by L-ascorbate. Plant Cell Physiol 45:1271-9 (2004) PMID:15509850
* Gatzek S et al. Antisense suppression of l-galactose dehydrogenase in Arabidopsis thaliana provides evidence for its role in ascorbate synthesis and reveals light modulated l-galactose synthesis. Plant J 30:541-53 (2002) PMID:12047629
* Wheeler GL et al. The biosynthetic pathway of vitamin C in higher plants. Nature 393:365-9 (1998) PMID:9620799
* Oh MM et al. Environmental stresses induce health-promoting phytochemicals in lettuce. Plant Physiol Biochem 47:578-83 (2009) PMID:19297184
